γ-linolenate biosynthesis I (plants) (MetaCyc pathway)

2 reactions in ModelSEED biochemistry, ordered through shared intermediates.

1. O2 + Donor-H2 + Linoleoyl-groups <=> 2 H2O + Acceptor + Gamma-linolenoyl-groups
  RXN-8343.c, rxn24831; EC 1.14.19.-
2. O2 + 2 H+ + Linoleoyl-groups + 2 Reduced-ferredoxins <=> 2 H2O + Gamma-linolenoyl-groups + 2 Oxidized-ferredoxins
  unnamed reaction, rxn43721; EC 1.14.19.46

Classes: γ-Linolenate Biosynthesis; Unsaturated Fatty Acid Biosynthesis; Fatty Acid Biosynthesis; Fatty Acid and Lipid Biosynthesis